Pathway figure: Role of Tumor-Associated Myeloid Cells in Breast Cancer
Paper: Role of Tumor-Associated Myeloid Cells in Breast Cancer. Yoon Jin Cha, et al. Cells. 2020 Aug;9(8):1785. PMC7464644, F2
Possible Homo sapiens genes, matched automatically to the figure's text: STAT3, CCL18, ADM, SEMA4D, ARG1, CSF1, EGF, TAM, CXCL1, EGFR, EPHA4

Caption: The role of tumor-associated macrophages (TAMs) in breast cancer: One of the immunogenic mechanisms underlying the secretion of IL-10, Arg1, and iNOS-related L-arginine by TAMs in breast cancer, which suppress the T-cell response and antigen presentation by decreasing major histocompatibility complex (MHC) class II levels. Non-immunogenic mechanisms include angiogenesis via the secretion of VEGF and hypoxia-inducible factor (HIF)-2α; extracellular matrix remodeling via releasing urokinase receptor (uPAR) and type I collagen; and evoking cancer stemness through IL-6, epidermal growth factor (EGF)/EGF receptor(EGFR) signaling, and EphA4. TAM contributes to invasion and metastasis via the CSF1-EGF axis, CCL18, and CXCL1. Polyamine, reactive nitrogen intermediates (RNI), ROS, lactic acid, lipocalin (LCN), and heme oxygenase-1 (HO-1), which are TAM metabolites, also promote breast cancer progression. Finally, treatment resistance mechanisms via TAMs are supported by the IL-10/STAT3/Bcl-2 pathway, cathepsin B and S, fibroblast growth factor, CCL18, thymidine phosphorylase, urokinase-type plasminogen activator (uPA), adrenomedullin (ADM), and Sema4D.
